IRAK1: pathway-derived functional interactions
Reactome functional interaction network. Organism: Homo sapiens.

IRAK1 acts on [activation, catalysis, inhibition, same complex, shared input] CHUK, IKBKB, IKBKG.
IRAK1 acts on [activation, same complex, shared input] TRAF6.
IRAK1 acts on [activation] AREG, BDNF, BTC, CD19, CD28, CD80, CD86, EGF, EGFR, EPGN, ERBB2, ERBB3, ERBB4, ERC1, EREG, ESR1, FGF1, FGF10, FGF16, FGF17, FGF18, FGF19, FGF2, FGF20, FGF22, FGF23, FGF3, FGF4, FGF5, FGF6, FGF7, FGF8, FGF9, FGFR1, FGFR2, FGFR3, FGFR4, FLT3, FLT3LG, FRS2, FYN, GAB1, GAB2, GRB2, HBEGF, HGF, ICOS, IRS1, IRS2, KIT, KITLG, KL, KLB, LCK, MAP3K1, MAP4K4, MET, NRG1, NRG2, NRG4, NTF3, NTF4, NTRK2, NTRK3, PDGFA, PDGFB, PDGFRA, PDGFRB, PIK3AP1, PIK3CA, PIK3CB, PIK3CD, PIK3CG, PIK3R1, PIK3R2, PIK3R5, PIK3R6, PTPN11, RAC1, RAC2, RHOG, SRC, STRN, TGFA, TRAT1, VAV1.
IRAK1 acts on [catalysis, shared input] RPS27A, UBA52, UBB, UBC.
IRAK1 acts on [catalysis] MAP2K3, MAP2K4, MAP2K6, MAP2K7, NFKB1, NFKBIA, RELA.
IRAK1 acts on and is acted on by [activation, catalysis, same complex, shared input] UBE2N, UBE2V1.
IRAK1 acts on and is acted on by [activation, same complex, shared input] MAP3K7.
IRAK1 acts on and is inhibited (-) by [activation, inhibition] NTRK1.
IRAK1 is acted on by [activation, same complex, shared input] IL1B, IL1R1, IL1RAP, IRAK4, LY96, MYD88, S100A8, S100A9, TAB1, TAB2, TAB3, TIRAP, TLR4.
IRAK1 is acted on by [activation] TICAM2.
IRAK1 is functionally linked, without direction, to [same complex, shared input] BTK, CD14, CD36, EHHADH, FGA, FGB, FGG, HMGB1, IL1A, IRAK2, IRF7, MAP3K3, NGFR, PELI1, PELI2, PELI3, PRKCI, PRKCZ, RIPK2, S100A1, SQSTM1, TLR1, TLR10, TLR2, TLR5, TLR6, TLR7, TLR9, TOLLIP.
IRAK1 is functionally linked, without direction, to [same complex] EIF2AK2, IL1RL1, IL33, TLR3.
IRAK1 is inhibited by (-) [inhibition, same complex, shared input] NGF.
IRAK1 is inhibited by (-) [inhibition] IL1RN, IRAK3, USP18.